AgaR regulon
Clostridium perfringens ATCC 13124, RegPrecise 3

Biological process: N-acetylgalactosamine utilization
Regulator family: GntR/Others
Regulator locus tag: CPF_2963
Regulog: AgaR - Clostridia-1
Regulator type: Transcription factor
Size: 3 genes in 2 operons
Method: comparative genomics reconstruction; positions are relative to the first gene's start codon

Regulated operons:
Operon agaS-agaY
  Sites: TAACTTGTAATAACATCATT at -83 (score 5); CAACTGGTAATGACAACATT at -38 (score 5.5)
  agaS (CPF_2961): Galactosamine-6-phosphate isomerase (EC 5.3.1.-)
  agaY (CPF_2962): Tagatose 1,6-diphosphate aldolase (EC 4.1.2.40)
Operon agaK2
  Site: CAAGTGGTAATTACAACTAT at -40 (score 5.8)
  agaK2 (CPF_2149): Predicted N-acetylgalactosamine kinase (EC 2.7.1.157)
